Regulon: Rex regulon
Species: Deinococcus geothermalis DSM 11300
Database: RegPrecise 3
Biological process: Energy metabolism
Effector: NADH
Regulator family: Rex
Regulator locus tag: Dgeo_0630
Regulog: Rex - Deinococcus-Thermus
Regulator type: Transcription factor
Regulation mode: repressor
Size: 17 genes in 3 operons
Method: comparative genomics reconstruction; positions are relative to the first gene's start codon

Regulated operons:
Operon nadC-nadA
  Site: ACGTGATTTCGTTCACGA at -46 (score 5.4)
  nadC (Dgeo_1163): Quinolinate phosphoribosyltransferase [decarboxylating] (EC 2.4.2.19)
  nadA (Dgeo_1164): Quinolinate synthetase (EC 4.1.99.-)
Operon nuoA-nuoB-nuoC-nuoD-nuoE-nuoF-nuoG-nuoH-nuoI-nuoJ-nuoK-nuoL-nuoM-nuoN
  Site: TCGTGCGTTTTTTCACGA at -83 (score 5.6)
  nuoA (Dgeo_0909): NADH ubiquinone oxidoreductase chain A (EC 1.6.5.3)
  nuoB (Dgeo_0910): NADH-ubiquinone oxidoreductase chain B (EC 1.6.5.3)
  nuoC (Dgeo_0911): NADH-ubiquinone oxidoreductase chain C (EC 1.6.5.3)
  nuoD (Dgeo_0912): NADH-ubiquinone oxidoreductase chain D (EC 1.6.5.3)
  nuoE (Dgeo_0913): NADH-ubiquinone oxidoreductase chain E (EC 1.6.5.3)
  nuoF (Dgeo_0914): NADH-ubiquinone oxidoreductase chain F (EC 1.6.5.3)
  nuoG (Dgeo_0915): NADH-ubiquinone oxidoreductase chain G (EC 1.6.5.3)
  nuoH (Dgeo_0916): NADH-ubiquinone oxidoreductase chain H (EC 1.6.5.3)
  nuoI (Dgeo_0917): NADH-ubiquinone oxidoreductase chain I (EC 1.6.5.3)
  nuoJ (Dgeo_0918): NADH-ubiquinone oxidoreductase chain J (EC 1.6.5.3)
  nuoK (Dgeo_0919): NADH-ubiquinone oxidoreductase chain K (EC 1.6.5.3)
  nuoL (Dgeo_0920): NADH-ubiquinone oxidoreductase chain L (EC 1.6.5.3)
  nuoM (Dgeo_0921): NADH-ubiquinone oxidoreductase chain M (EC 1.6.5.3)
  nuoN (Dgeo_0922): NADH-ubiquinone oxidoreductase chain N (EC 1.6.5.3)
Operon ndh
  Site: TCGTGAATTCCTTCACAG at -28 (score 5.7)
  ndh (Dgeo_1949): NADH dehydrogenase (EC 1.6.99.3)
